Acetaminophen
Sus scrofa domesticus, Comparative Toxicogenomics Database, MeSH D000082

Effects on cell and tissue processes:
- Acetaminophen results in increased positive regulation of glycolytic process, in Liver, Mitochondria, Liver (PMID 32061126)
- [Acetaminophen results in increased positive regulation of glycolytic process] which results in increased abundance of Alanine, in Plasma (PMID 32061126)
- [Acetaminophen results in increased positive regulation of glycolytic process] which results in increased abundance of Citric Acid, in Plasma (PMID 32061126)
- [Acetaminophen results in increased positive regulation of glycolytic process] which results in increased abundance of Lactic Acid, in Plasma (PMID 32061126)
- [Acetaminophen results in increased positive regulation of glycolytic process] which results in increased abundance of Pyruvic Acid, in Plasma (PMID 32061126)
